Relations of Homo sapiens MIR20B in Comparative Toxicogenomics Database, through Pathway Commons

MIR20B is affected by 17beta-estradiol [PMID 30328349]; Arsenic Trioxide [PMID 22072212]; Resveratrol [PMID 22016468, 22050707]; Silver [PMID 26551752]; all-trans-retinoic acid [PMID 18941112, 23284745]; arsenite(3-) [PMID 22728250]; biphenyl-4-amine [PMID 24857880]; cadmium dichloride [PMID 20145152]; calcitriol [PMID 21592394]; formaldehyde [PMID 21147603]; hydrogen peroxide [PMID 26339600]; hydroquinone [PMID 28733890]; myclobutanil [PMID 23159985]; progesterone [PMID 22950660, 30328349]; propiconazole [PMID 23159985]; rifampicin [PMID 24552687]; testosterone [PMID 21592394]; triadimefon [PMID 23159985].